EC 3.1.3.3: phosphoserine phosphatase

Class: Hydrolases (EC 3.-.-.-) > Acting on ester bonds (EC 3.1.-.-) > Phosphoric monoester hydrolases (EC 3.1.3.-)
Reaction catalysed:
- O-phospho-L-serine + H2O = L-serine + phosphate
- O-phospho-D-serine + H2O = D-serine + phosphate
Rhea reactions: O-phospho-L-serine + H2O = L-serine + phosphate (RHEA:21208); O-phospho-D-serine + H2O = D-serine + phosphate (RHEA:24873)
Cofactors recorded on its proteins: Mg(2+) (33), Co(2+) (3), Mn(2+) (3), Zn(2+) (2)
Pathways recorded on its proteins:
- Amino-acid biosynthesis; L-serine biosynthesis; L-serine from 3-phospho-D-glycerate (33)

Swiss-Prot proteins (40 in 33 organisms):
- Albidiferax ferrireducens (strain ATCC BAA-621 / DSM 15236 / T118) (Rhodoferax ferrireducens): serB (Q21YU0)
- Arabidopsis thaliana (Mouse-ear cress): IPSP (F4KI56), PSP (O82796)
- Archaeoglobus fulgidus (strain ATCC 49558 / DSM 4304 / JCM 9628 / NBRC 100126 / VC-16): AF_2138 (O28142)
- Bacillus subtilis (strain 168): araL (P94526), serB (P94512), rsbP (O07014), rsbU (P40399), rsbX (P17906)
- Bos taurus (Bovine): PSPH (Q2KHU0)
- Campylobacter jejuni subsp. doylei (strain ATCC BAA-1458 / RM4099 / 269.97): serB (A7H590)
- Dictyostelium discoideum (Social amoeba): vps29 (Q54IF7)
- Drosophila melanogaster (Fruit fly): aay (Q9VSY6)
- Escherichia coli (strain K12): serB (P0AGB0)
- Escherichia coli O157:H7: serB (P0AGB1)
- Haemophilus influenzae (strain ATCC 51907 / DSM 11121 / KW20 / Rd): serB (P44997)
- Halobacterium salinarum (strain ATCC 29341 / DSM 671 / R1): serB (B0R7U7)
- Homo sapiens (Human): PSPH (P78330)
- Hydrogenobacter thermophilus (strain DSM 6534 / IAM 12695 / TK-6): pspA (D3DFG8), pspB (D3DFP8)
- Idiomarina loihiensis (strain ATCC BAA-735 / DSM 15497 / L2-TR): serB_2 (Q5QXU4)
- Lactococcus lactis subsp. lactis (strain IL1403) (Streptococcus lactis): serB (Q9CHW3)
- Methanocaldococcus jannaschii (strain ATCC 43067 / DSM 2661 / JAL-1 / JCM 10045 / NBRC 100440) (Methanococcus jannaschii): MJ1594 (Q58989)
- Mus musculus (Mouse): Psph (Q99LS3)
- Mycobacterium avium (strain 104): serB (A0QJI1)
- Mycobacterium tuberculosis (strain ATCC 25618 / H37Rv): serB1 (P9WGJ3), serB2 (O53289)
- Polaromonas sp. (strain JS666 / ATCC BAA-500): serB (Q12A06)
- Pongo abelii (Sumatran orangutan) (Pongo pygmaeus abelii): PSPH (Q5RB83)
- Pseudomonas aeruginosa (strain ATCC 15692 / DSM 22644 / CIP 104116 / JCM 14847 / LMG 12228 / 1C / PRS 101 / PAO1): thrH (Q9I2Y2)
- Pseudomonas syringae pv. tomato (strain ATCC BAA-871 / DC3000): PSPTO_2281 (Q883R9)
- Rattus norvegicus (Rat): Psph (Q5M819)
- Saccharomyces cerevisiae (strain ATCC 204508 / S288c) (Baker's yeast): SER2 (P42941)
- Schizosaccharomyces pombe (strain 972 / ATCC 24843) (Fission yeast): SPBC3H7.07c (O74382)
- Shigella flexneri: serB (P0AGB2)
- Streptococcus thermophilus (strain ATCC BAA-250 / LMG 18311): serB (Q5M3B3)
- Streptomyces coelicolor (strain ATCC BAA-471 / A3(2) / M145): SCO1808 (Q9S281)
- Thermus thermophilus (strain ATCC BAA-163 / DSM 7039 / HB27): TT_C1695 (Q72H00)
- Vibrio cholerae serotype O1 (strain ATCC 39315 / El Tor Inaba N16961): VC_2345 (Q9KPM2)
- Wolinella succinogenes (strain ATCC 29543 / DSM 1740 / CCUG 13145 / JCM 31913 / LMG 7466 / NCTC 11488 / FDC 602W) (Vibrio succinogenes): SERB (Q7M7U5)
